A compound

## Properties
* Formula: C16H17NO4
* Exact mass: 287.1158
* Mol weight: 287.31

This compound is 3'-Demethoxypiplartine.
KEGG compound C10444

## Cross-references
* CAS: 130263-10-4
* PubChem: 12627
* ChEBI: 1336
* KNApSAcK: C00002732
* J-GLOBAL: J2.773.240B
